Pathway figure: Bacterial enzymes involved in butanoate metabolism and changes in their expression in the presence of polysaccharides from Astragalus and Codonopsis pilosula
Paper: Synergistic gut microbiome-mediated degradation of Astragalus membranaceus polysaccharides and Codonopsis pilosula polysaccharides into butyric acid: a metatranscriptomic analysis. XinQian Rong, et al. Microbiol Spectr. 2025 Jul;13(7). PMC12210856, F3
Candidate Homo sapiens genes, from OCR of the figure and alias matching: MAL, MRTFA, TIRAP, PNMA1, MALL, GLA

Caption: Bacterial enzymes involved in butanoate metabolism and changes in their expression in the presence of polysaccharides from Astragalus and Codonopsis pilosula. Differentially regulated enzymes in the APS (A) and CPPS (B) groups using enzymatic expression in the FOS group as the baseline. All gene products with blue-filled boxes represent background genes present in the species tested in this transcriptome, while gene products with white-filled boxes indicate genes not belonging to the species tested in this transcriptome. Genes with red, yellow, or sky blue borders indicate differentially expressed genes annotated to this metabolic pathway, representing upregulated, downregulated, and both upregulated and downregulated genes, respectively. The number in each box corresponds to the Enzyme Commission number identifying the enzyme
